MNXR108797: RXN-12240.e

Reaction: (Z)-(4-hydroxyphenyl)acetaldehyde oxime = 4-hydroxyphenylacetonitrile + H2O
Mass and charge balanced.
Compounds:
- (Z)-(4-hydroxyphenyl)acetaldehyde oxime (MNXM1370908; chebi:15667), C8H9NO2, charge 0, SMILES O/N=C\CC1=CC=C(O)C=C1
- 4-hydroxyphenylacetonitrile (MNXM3751; chebi:16667), C8H7NO, charge 0, SMILES N#CCC1=CC=C(O)C=C1
- H2O (WATER; mnx:WATER), H2O, charge 0, SMILES [H]O[H]
EC numbers: 1.14.14.37 (4-hydroxyphenylacetaldehyde oxime monooxygenase)

The same reaction in each source database:
- KEGG R04306: (Z)-4-Hydroxyphenylacetaldehyde oxime <=> 4-Hydroxyphenylacetonitrile + H2O
- MetaCyc RXN-12240: (Z)-[(4-hydroxyphenyl)acetaldehyde oxime] => (4-hydroxyphenyl)acetonitrile + H2O
- Rhea 50728: (Z)-(4-hydroxyphenyl)acetaldehyde oxime = 4-hydroxyphenylacetonitrile + H2O
- ModelSEED rxn22651 (RXN-12240.e): (Z)-4-Hydroxyphenylacetaldehyde-oxime = H2O + 4-Hydroxybenzyl cyanide
